SEN2 (SGD:S000004095)
Organism: Saccharomyces cerevisiae S288C
Type: Gene Ontology causal activity model

Annotated activities:
- SEN2 acts in tRNA-type intron splice site recognition and cleavage [PMID 2182322]
- SEN2 has tRNA-intron lyase activity [PMID 9200603]
Other statements:
- SEN2 (located in mitochondrial outer membrane) [PMID 16407407]
- SEN2 (located in mitochondrion) [PMID 16823961]
- SEN2 (part of tRNA-intron endonuclease complex) [PMID 9200603]